Compound: 5alpha-Androstane
KEGG compound C01554

Properties
- Formula: C19H32
- Exact mass: 260.2504
- Mol weight: 260.46

Classification
- Lipids > ST  Sterol lipids > ST02 Steroids > ST0202 C19 steroids (androgens) and derivatives

Cross-references
- CAS: 438-22-2
- PubChem: 4712
- ChEBI: 28859
- LIPIDMAPS: LMST02020056
- J-GLOBAL: J36.716H J39.511K
